CMP-3-deoxy-D-manno-octulosonate biosynthesis in Shigella boydii serotype 18 (strain CDC 3083-94 / BS512)

Class: Nucleotide-sugar biosynthesis

Sub-pathway: CMP-3-deoxy-D-manno-octulosonate from 3-deoxy-D-manno-octulosonate and CTP
Step 1 of 1: 3-deoxy-manno-octulosonate cytidylyltransferase, gene kdsB (SbBS512_E2406), UniProt B2TUG1, EC 2.7.7.38
  3-deoxy-alpha-D-manno-oct-2-ulosonate + CTP = CMP-3-deoxy-beta-D-manno-octulosonate + diphosphate [RHEA:23448]
  Location: Cytoplasm
  Evidence for the pathway: by sequence model
